MNXR179355: HISTPRATPHYD-RXN

Reaction: diphosphate + 1-(5-phospho-beta-D-ribosyl)-5'-AMP = 1-(5-phospho-beta-D-ribosyl)-ATP
Not balanced or not checked.

The same reaction in each source database:
- ModelSEED rxn30699 (HISTPRATPHYD-RXN; reac_419): Phosphoribosyl-ATP = PPi + Phosphoribosyl-AMP
